Olfr146 (MGI:MGI:2660711)
Organism: Mus musculus
Type: Gene Ontology causal activity model

Annotated activities:
- Or8g17 acts causally upstream of or within G protein-coupled receptor signaling pathway [sequence alignment: PMID 14611657]
- Or8g17 acts causally upstream of or within sensory perception of smell [sequence alignment: PMID 14611657]
- Or8g17 has olfactory receptor activity [sequence alignment: PMID 14611657]
Other statements:
- Or8g17 (located in membrane) [sequence alignment: PMID 14611657]